A drug group

This drug group is Zegruvirimat.
KEGG drug group DG03319

## Members
* D12944  Zegruvirimat (USAN/INN)
* D12945  Zegruvirimat tosylate (USAN)
